Automatic matches of the figure's words to Homo sapiens gene names (unchecked): KRAS, HRAS, NRAS, MAP2K7, MAP2K1, MAP2K2, EPHB2, MAPK1, MAPK3, EGF, ZHX2, ARAF, BRAF, RAF1, PTPN11, ZBTB20

Caption: Schematics of the study design and outcome summarizing the main steps and outcomes of pharmacologically- and genetically induced RAS-MAPK pathway modulation assessed in Teen ERK reporter embryos. (A) Positive and negative modulation of RAS-MAPK signaling (via monitoring ERK activation) are obtained through pharmacological approach by acute stimulation with Epidermal growth factor, EGF, or prolonged exposure to the SPH2 inhibitor SHP099, respectively. ERK activation is assessed using the FRET-based ERK sensor Teen. In this study, an increase in the FRET signal in Teen embryos (due to elevated ERK activity) is visible in ventral forebrain upon EGF injection (upper panel). A decrease in FRET signal (due to reduced ERK activity) is visible in different brain domains and tail upon treatment with SHP099 (lower panel). (B, C) Genetic modulation of RAS-MAPK signaling in early embryos of a well-established Shp2D61G-NS zebrafish model (B) and partial rescue obtained by with low- (0.25 µM) and high-dose (1 µM) MEK inhibitor PD0325901 (PD) (C) are assessed by FRET in Teen embryos and precede onset of classical RASopathy morphological hallmarks (embryo axis and body length, validated at 11 hpf and 55 hpf, respectively). pERK: phosphorylated ERK
Paper: Assessment of the FRET-based Teen sensor to monitor ERK activation changes preceding morphological defects in a RASopathy zebrafish model and phenotypic rescue by MEK inhibitor. Giulia Fasano, et al. Mol Med. 2024;30:47. PMC11005195, F1
Pathway figure: Assessment of the FRET-based Teen sensor to monitor ERK activation changes preceding morphological defects in a RASopathy zebrafish model and phenotypic rescue by MEK inhibitor
